Biosynthesis of 4-epi-15-epi-brefeldin A in Penicillium brefeldianum

Organism: Penicillium brefeldianum (NCBI taxon 1131482)
Biosynthetic class: PKS, Iterative type I
Locus: KJ728786.1. Evidence linking the locus to the compound: Knock-out studies
Annotation: completeness complete, quality questionable.

Compounds
- 4-epi-15-epi-brefeldin A: C16H24O4, 280.1675 Da; SMILES [H][C@@]12C[C@H](O)C[C@@]1([H])[C@@H](O)\C=C\C(=O)O[C@H](C)CCC\C=C\2; bioactivity: cytotoxic at 20.0 milimolar; database ids npatlas:NPA018651

Assembly line
Module 1 on AIA58899.1 (PKS modular): ketosynthase - acyltransferase - dehydratase - enoylreductase - ketoreductase - ACP

Genes, in cluster order
- AIA58894.1: putative F-box domain protein
- AIA58903.1: thiohydrolase. predicted role: biosynthetic, additional; domains Abhydrolase_6
- AIA58895.1: putative cytochrome P450. predicted role: biosynthetic, additional; domains p450
- AIA58896.1: putative cytochrome P450. predicted role: biosynthetic, additional; domains p450
- AIA58897.1: putative cytochrome P450. predicted role: biosynthetic, additional; domains p450
- AIA58898.1: putative cytochrome P450. predicted role: biosynthetic, additional; domains p450
- AIA58899.1: HRPKS. predicted role: biosynthetic; domain order PKS_KS(Iterative-KS) - PKS_AT - PKS_DH - PKS_ER - PKS_KR - PKS_PP
- AIA58900.1: putative large tegument protein UL36
- AIA58901.1: putative WD-40 protein. predicted role: other
- AIA58902.1: putative kinesin

References: PMID 24845309, PMID 2426273, PMID 3192548, doi:10.1016/j.phytochem.2022.113243